NAD salvage 5 (Mouse)
GO-CAM causal activity model. Organism: Mus musculus.
Gene products: Nadk, Nadsyn1, Nmnat2, Nmrk1, Nmrk2

Activities:
1. NAD+ kinase activity, enabled by Nadk [mutant phenotype: PMID 33928788]
   ATP(4-) + NAD(1-) + NAD(1-) => ADP(3-) + NADP(3-)
   occurs in: cytosol [PMID 28923496]
   part of: biosynthetic process (primary output NADP(3-)) [PMID 33928788]
2. nicotinate riboside kinase activity, enabled by Nmrk1 [genetic interaction: PMID 34403688]
   ATP(4-) + D-ribosylnicotinate => hydron + ADP(3-) + nicotinate D-ribonucleotide(2-)
   occurs in: cytosol [PMID 28752046]
   part of: NAD+ biosynthetic process via the salvage pathway (part of biosynthetic process (primary output NADP(3-)); primary output NAD(1-)) [PMID 34403688]
3. nicotinate riboside kinase activity, enabled by Nmrk2 [genetic interaction: PMID 34403688]
   ATP(4-) + D-ribosylnicotinate => hydron + ADP(3-) + nicotinate D-ribonucleotide(2-)
   occurs in: cytosol [PMID 28752046]
   part of: NAD+ biosynthetic process via the salvage pathway (part of biosynthetic process (primary output NADP(3-)); primary output NAD(1-)) [PMID 34403688]
4. nicotinate-nucleotide adenylyltransferase activity, enabled by Nmnat2 [mutant phenotype: PMID 38282024]
   ATP(4-) + nicotinate D-ribonucleotide(2-) + nicotinate D-ribonucleotide(2-) => diphosphate(3-) + deamido-NAD(+)
   occurs in: cytosol [PMID 20126265]
   part of: NAD+ biosynthetic process via the salvage pathway (part of biosynthetic process (primary output NADP(3-)); primary output NAD(1-)) [PMID 34403688]
5. NAD+ synthase (glutamine-hydrolyzing) activity, enabled by Nadsyn1 [mutant phenotype: PMID 38357931]
   water + ATP(4-) + L-glutamine zwitterion + deamido-NAD(+) => L-glutamate(1-) + diphosphate(3-) + adenosine 5'-monophosphate(2-) + NAD(1-)
   occurs in: cytosol [PMID 25423279]
   part of: NAD+ biosynthetic process via the salvage pathway (part of biosynthetic process (primary output NADP(3-)); primary output NAD(1-)) [PMID 38357931]